Pathway figure: Wnt/Beta-catenin signaling in DCs and tumors in driving immune suppression and immune evasion
Paper: Wnt Signaling Cascade in Dendritic Cells and Regulation of Anti-tumor Immunity. Amol Suryawanshi, et al. Front Immunol. 2020;11:122. PMC7039855, Figure 2
Possible Homo sapiens genes, matched automatically to the figure's text: CTNNB1, CD80, CD86, CCL4, XCL1, TCF4, CCR7, MTOR, IL1B, CD4, FOXP3, LRP6, LRP5, XCR1

Caption: Wnt/β-catenin signaling in DCs and tumors in driving immune suppression and immune evasion. The canonical Wnt signaling shape anti-tumor immune responses by modulating DC functions, such as activation, trafficking, capturing and cross-presenting TAAs and expression of immune regulatory factors (RA, IL-10, IDO, TGF-β). Activation of β-catenin and its down-stream mediators mTOR and TCF4 in tumor DCs through Wnt-LRP5/6 signaling leads to the induction of anti-inflammatory factors RA, IDO, and IL-10 that are critical for promoting Treg response to tumor antigens. Wnts regulate trafficking of DCs to tumor and tumor-draining lymph nodes (TDLNs) by regulating the expression of chemokine receptors CCR5, XCR1, and CCR7. Within the TME, DC-intrinsic Wnt signaling limits the recruitment of CTLs by suppressing the expression of chemokines CXCL9/10. Wnt signaling leads to metabolic alterations in DCs that programs them to a regulatory state. Wnt-β-catenin-PPARγ-mediated signaling shifts DC metabolism from glycolysis to FAO by upregulating the expression of the carnitine palmitoyltransferase-1A (CPT1A) fatty acid transporter. In addition, Wnt-β-catenin-TCF signaling in tumor DCs promote vitamin A metabolism through the induction of enzymes involved in RA synthesis and tryptophan metabolism through the induction of IDO. The canonical Wnt signaling pathway in tumor cells promotes tumor growth and immune evasion via chemokines (CCL4, XCL1, CCL5) that are critical for the recruitment and accumulation of DCs within the TME.
